Organism: Homo sapiens

Steps in order:

1. RUNX2:CBFB binds the LGALS3 gene promoter
Reaction: RUNX2:CBFB + LGALS3 gene -> RUNX2:CBFB:LGALS3 gene
Compartment: nucleoplasm
The RUNX2:CBFB complex binds the RUNX2 response element in the promoter of the LGLAS3 gene, encoding Galectin-3 (Vladimirova et al. 2008, Zhang et al. 2009).
Where:
  RUNX2:CBFB = complex of RUNX2, CBFB
  RUNX2 = any of RUNX2-P1, RUNX2-P2
  RUNX2:CBFB:LGALS3 gene = complex of RUNX2:CBFB, LGALS3 gene
Evidence (PubMed): 19020999, 18438928
Follows, from another pathway: RUNX2 binds CBFB
Followed by: step 2

2. LGALS3 gene expression is stimulated by RUNX1 and RUNX2
Reaction: LGALS3 gene [nucleoplasm] -> LGALS3 [plasma membrane]
Activated by: RUNX2:CBFB:LGALS3 gene [nucleoplasm] (active unit: RUNX2:CBFB) | RUNX1:CBFB:LGALS3 gene [nucleoplasm] (active unit: RUNX1:CBFB)
Binding of the RUNX1:CBFB or RUNX2:CBFB complex to RUNX response elements in the promoter of the LGALS3 gene stimulates LGLAS3 transcription. The LGALS3 gene encodes Galectin-3, which is highly expressed in pituitary tumors and glioma (Vladimirova et al. 2008, Zhang et al. 2009). Galectin-3 is expressed in myeloid progenitors and its levels increase during the maturation process (Le Marer 2000).
Where:
  RUNX1:CBFB:LGALS3 gene = complex of RUNX1:CBFB, LGALS3 gene
  RUNX1:CBFB = complex of RUNX1, CBFB
Evidence (PubMed): 19020999, 18438928, 10816326
Follows, from another pathway: RUNX1:CBFB binds the LGALS3 gene promoter

Participating genes (4): CBFB, LGALS3, RUNX1, RUNX2

Pathway: RUNX2 regulates genes involved in differentiation of myeloid cells
Reactome R-HSA-8941333

Part of: Transcriptional regulation by RUNX2

Both RUNX2 and RUNX1 can stimulate transcription of the LGALS3 gene, encoding Galectin-3 (Vladimirova et al. 2008, Zhang et al. 2009). Galectin 3 is expressed in myeloid progenitors and its levels increase during the maturation process (Le Marer 2000). Galectin 3 is highly expressed in pituitary tumors and glioma (Vladimirova et al. 2008, Zhang et al. 2009).
Evidence (PubMed): 19020999, 18438928, 10816326